Organism: Aspergillus terreus

Member: Probable beta-glucosidase A, gene bglA, UniProt D0VKF5, EC 3.2.1.21
  Hydrolysis of terminal, non-reducing beta-D-glucosyl residues with release of beta-D-glucose.
  Location: Secreted

Pathway: cellulose degradation (glycan metabolism) in Aspergillus terreus.
